MRPS26 (mitochondrial ribosomal protein S26)
Signalling relations curated in SPIKE. Organism: Homo sapiens.

- Interacts with: PPP2CA (IP) [PMID 16169070]